Ortholog: mycolipanoate synthase
KEGG ortholog K12432
Symbol: pks3_4
EC: 2.3.1.252

Reactions catalysed
* Acyl-CoA + n Methylmalonyl-CoA + 2n NADPH + 2n H+ + Acyl-carrier protein <=> Multi-methyl-branched acyl-[acp] + (n+1) CoA + n CO2 + 2n NADP+ + n H2O (R05189)
* Stearoyl-CoA + 3 Methylmalonyl-CoA + 6 NADPH + 6 H+ + Acyl-carrier protein <=> C27-Mycolipanoyl-[acp] + 4 CoA + 3 CO2 + 6 NADP+ + 3 H2O (R11451)

Functional classification
* KEGG Orthology (KO) > Brite Hierarchies > Protein families: metabolism > Lipid biosynthesis proteins
* Enzymes > 2. Transferases > 2.3  Acyltransferases > 2.3.1  Transferring groups other than aminoacyl groups > 2.3.1.252  mycolipanoate synthase
* Lipid biosynthesis proteins > Others > Multifunctional type

Genes in model organisms
* Mycobacterium tuberculosis H37Rv: pks3, pks4

Cross-references
* RN: R05189 R11451
* COG: COG3321

References
* Dubey VS et al. Disruption of msl3 abolishes the synthesis of mycolipanoic and mycolipenic acids required for polyacyltrehalose synthesis in Mycobacterium tuberculosis H37Rv and causes cell aggregation. Mol Microbiol 45:1451-9 (2002) doi:10.1046/j.1365-2958.2002.03119.x
